Swainston2016 - Reconstruction of human metabolic network (Recon 2.2) (BioModels MODEL1603150001): Glycine, serine, alanine and threonine metabolism
Organism: Homo sapiens
37 reactions and 25 genes.

- H2O + dioxygen + ammonioacetone -> hydrogen peroxide + ammonium + methylglyoxal in the cytoplasm. Aminoacetone:oxygen oxidoreductase(deaminating)(flavin-containing) (EC 1.4.3.6), encoded by AOC3. PMID 10328770, 12878330.
- FAD + choline -> FADH2(2-) + betaine aldehyde in the mitochondrion. choline dehydrogenase (FAD acceptor), mitochondrial (EC 1.1.99.1), encoded by CHDH. PMID 15321791.
- H2O + NAD(1-) + betaine aldehyde -> 2 H+ + NADH(2-) + glycine betaine in the mitochondrion. betaine-aldehyde dehydrogenase, mitochondrial (EC 1.2.1.8), no gene assigned. PMID 15321791.
- NAD(1-) + dihydrolipoamide <-> H+ + NADH(2-) + lipoamide in the mitochondrion. glycine-cleavage complex (lipoamide), mitochondrial (EC 2.1.2.10), encoded by DLD and GCSH and GLDC and AMT. PMID 15355973.
- H+ + glycine + lipoamide <-> CO2 + S(8)-aminomethyldihydrolipoamide in the mitochondrion. glycine-cleavage complex (lipoamide), mitochondrial (EC 2.1.2.10), encoded by DLD and GCSH and GLDC and AMT. PMID 15355973.
- (6S)-5,6,7,8-tetrahydrofolate(2-) + S(8)-aminomethyldihydrolipoamide -> ammonium + dihydrolipoamide + (6R)-5,10-methylenetetrahydrofolate(2-) in the mitochondrion. glycine-cleavage system (lipoamide) irreversible, mitochondrial (EC 1.8.1.4), encoded by DLD and GCSH and GLDC and AMT. PMID 15355973.
- (6S)-5,6,7,8-tetrahydrofolate(2-) + L-serine <-> H2O + glycine + (6R)-5,10-methylenetetrahydrofolate(2-) in the mitochondrion. glycine hydroxymethyltransferase, reversible, mitochondrial (EC 2.1.2.1), encoded by SHMT1 or SHMT2. PMID 8505317, 8611185, 9038835.
- H+ + glycine + succinyl-CoA(5-) -> coenzyme A(4-) + CO2 + 5-aminolevulinic acid in the mitochondrion. 5-aminolevulinate synthase (EC 2.3.1.37), encoded by ALAS1 or ALAS2 or GCAT. PMID 2263504.
- acetyl-CoA(4-) + glycine <-> coenzyme A(4-) + L-2-amino-3-oxobutanoic acid in the mitochondrion. glycine C-acetyltransferase (EC 2.3.1.29), encoded by GCAT. PMID 10712613.
- H+ + L-2-amino-3-oxobutanoic acid -> CO2 + ammonioacetone in the mitochondrion. L-2-amino-3-oxobutanoate decarboxylation, mitochondrial  (spontaneous) (EC 1.1.1.381), no gene assigned. PMID 12097150. Spontaneous reaction
- 3-methylbut-2-enoyl-CoA(4-) + glycine <-> H+ + coenzyme A(4-) + 3-methylcrotonyl glycine in the mitochondrion. RE2111 (EC 2.3.1.13), encoded by GLYAT. PMID 11406611, 657530.
- glycine + arachidonoyl-CoA(4-) <-> H+ + coenzyme A(4-) + N-arachidonoylglycinate in the mitochondrion. RE2117 (EC 2.3.1.13), encoded by GLYAT. PMID 10079066, 10903396.
- isovaleryl-CoA(4-) + glycine <-> H+ + coenzyme A(4-) + N-isovalerylglycine in the mitochondrion. RE2427 (EC 2.3.1.13), encoded by GLYAT. PMID 3707752.
- 2-methylbutanoyl-CoA(4-) + glycine <-> H+ + coenzyme A(4-) + 2-methylbutyrylglycine in the mitochondrion. RE2428 (EC 2.3.1.13), encoded by GLYAT. PMID 3707752.
- isobutyryl-CoA(4-) + glycine <-> H+ + coenzyme A(4-) + N-isobutyrylglycine in the mitochondrion. RE2429 (EC 2.3.1.13), encoded by GLYAT. PMID 3707752.
- glycine + Lipoylprotein <-> CO2 + S-Aminomethyldihydrolipoylprotein in the mitochondrion. glycine-cleavage complex (lipoylprotein), mitochondrial (EC 2.1.2.10), encoded by DLD and GCSH and GLDC and AMT. PMID 15355973.
- (6S)-5,6,7,8-tetrahydrofolate(2-) + S-Aminomethyldihydrolipoylprotein + H+ -> ammonium + (6R)-5,10-methylenetetrahydrofolate(2-) + Dihydrolipoylprotein in the mitochondrion. glycine-cleavage complex (lipoylprotein) irreversible, mitochondrial (EC 1.8.1.4), encoded by DLD and GCSH and GLDC and AMT. PMID 15355973.
- NAD(1-) + Dihydrolipoylprotein <-> H+ + NADH(2-) + Lipoylprotein in the mitochondrion. glycine-cleavage complex (lipoylprotein), mitochondrial (EC 2.1.2.10), encoded by DLD and GCSH and GLDC and AMT. PMID 15355973.
- CO2 + NADH(2-) + ammonium + (6R)-5,10-methylenetetrahydrofolate(2-) -> NAD(1-) + glycine + (6S)-5,6,7,8-tetrahydrofolate(2-) in the mitochondrion. glycine synthase Nitrogen metabolism EC:2.1.2.10, encoded by GLDC and AMT and DLD and GCSH. PMID 7916605.
- H2O + FAD + N,N-dimethylglycine -> FADH2(2-) + formaldehyde + sarcosine in the mitochondrion. dimethylglycine dehydrogenase, mitochondrial (EC 1.5.99.2), encoded by DMGDH. PMID 10767172, 1123190.
- NAD(1-) + 3-phosphonato-D-glycerate(3-) -> H+ + NADH(2-) + 3-phosphonatooxypyruvate(3-) in the cytoplasm. phosphoglycerate dehydrogenase (EC 1.1.1.95), encoded by PHGDH. PMID 10713460.
- L-glutamate(1-) + 3-phosphonatooxypyruvate(3-) -> 2-oxoglutarate(2-) + O-phospho-L-serine in the cytoplasm. phosphoserine transaminase (EC 2.6.1.52), encoded by PSAT1. PMID 12633500.
- H2O + O-phospho-L-serine -> phosphate + L-serine in the cytoplasm. phosphoserine phosphatase (L-serine) (EC 3.1.3.3), encoded by PSPH. PMID 9188776, 9573387.
- (6S)-5,6,7,8-tetrahydrofolate(2-) + L-serine <-> H2O + glycine + (6R)-5,10-methylenetetrahydrofolate(2-) in the cytoplasm. glycine hydroxymethyltransferase, reversible (EC 2.1.2.1), encoded by SHMT1. PMID 8505317, 8611185, 9038835.
- S-adenosyl-L-methionine + glycine -> H+ + S-adenosyl-L-homocysteine + sarcosine in the cytoplasm. glycine N-methyltransferase (EC 2.1.1.20), encoded by GNMT. PMID 10843803, 11810299.
- L-serine -> H2O + 2-aminoacrylic acid in the cytoplasm. L-Serine hydro-lyase (EC 4.3.1.17), encoded by SDS. PMID 2674117.
- H2O + 2-aminoacrylic acid -> ammonium + pyruvate in the cytoplasm. 2-Aminoacrylate hydrolysis (EC 4.3.1.17), encoded by SDS. PMID 500639. SAB see PMID 500639: this reaction is spontaneous
- pyruvate + L-serine -> L-alanine + 3-hydroxypyruvate in the cytoplasm. L-Serine:pyruvate aminotransferase Glycine, serine and threonine metabolism EC:2.6.1.51, encoded by AGXT. PMID 10347152, 6469715.
- H2O + NAD(1-) + betaine aldehyde <-> 2 H+ + NADH(2-) + glycine betaine in the cytoplasm. p-cumic alcohol:NAD+ oxidoreductase Glycine, serine and threonine metabolism EC:1.2.1.8, encoded by ALDH7A1. PMID 10505788, 7646513.
- L-homocysteine + glycine betaine -> N,N-dimethylglycine + L-methionine in the cytoplasm. betaine-homocysteine S-methyltransferase (EC 2.1.1.5), encoded by BHMT or BHMT2. PMID 9281325.
- H2O + NADP(3-) + betaine aldehyde <-> 2 H+ + NADPH(4-) + glycine betaine in the cytoplasm. p-Cumic alcohol:NADP+ oxidoreductase Glycine, serine and threonine metabolism EC:1.2.1.8, encoded by ALDH7A1. PMID 10505788, 7646513.
- dioxygen + H2O + sarcosine -> hydrogen peroxide + glycine + formaldehyde in the peroxisome. sarcosine oxidase, peroxisomal (EC 1.5.3.1), encoded by PIPOX. PMID 10642506.
- dioxygen + H2O + glycine -> hydrogen peroxide + glyoxylate + ammonium in the peroxisome. glycine oxidase, perixosomal (EC 1.4.3.19, 1.4.3.3), no gene assigned. PMID 9038835.
- pyruvate + L-serine -> L-alanine + 3-hydroxypyruvate in the peroxisome. serine-pyruvate aminotransferase (irreversible), peroxisomal (EC 2.6.1.44), encoded by AGXT. PMID 10960483, 9783918.
- H2O + O-phosphonato-L-homoserine(2-) -> phosphate + L-threonine in the cytoplasm. threonine synthase (EC 4.2.3.1), encoded by THNSL1.
- L-threonine -> ammonium + 2-oxobutanoate in the cytoplasm. L-threonine deaminase (EC 4.3.1.19), encoded by SDS or SDSL. PMID 12361482. Previous EC number: 4.2.1.16. New EC number 4.3.1.19. Can't enter this....
- NAD(1-) + 2-oxobutanoate + coenzyme A(4-) -> NADH(2-) + CO2 + propionyl-CoA(4-) in the cytoplasm. 2-Oxobutanoate dehydrogenase, cytosolic (EC 1.2.7.2), no gene assigned. as shown in Lehninger (4th ed.) for threonine degradation MM

Genes: SDS, AOC3, ALAS1, ALAS2, GCAT, BHMT, BHMT2, CHDH, DMGDH, DLD, GCSH, GLDC, AMT, SHMT1, SHMT2, GNMT, PHGDH, PSAT1, PSPH, PIPOX, AGXT, SDSL, THNSL1, ALDH7A1, GLYAT